MNXR137755: Hexadecanoyl-[acyl-carrier protein]:malonyl-CoA  C-acyltransferase

Reaction: NADH (MNXM10) + Hexadecenoyl-ACP (MNXM162372) = O-(S-hexadecanoylpantetheine-4'-phosphoryl)-L-serine residue (MNXM728537) + NAD(+) (MNXM8)
Not balanced or not checked.
Compounds:
- NADH (MNXM10; chebi:57945), C21H27N7O14P2, charge -2, SMILES NC(=O)C1=CN([C@@H]2O[C@H](COP(=O)([O-])OP(=O)([O-])OC[C@H]3O[C@@H](N4C=NC5=C4N=CN=C5N)[C@H](O)[C@@H]3O)[C@@H](O)[C@H]2O)C=CC1
- Hexadecenoyl-ACP (MNXM162372; seedM:cpd15239)
- O-(S-hexadecanoylpantetheine-4'-phosphoryl)-L-serine residue (MNXM728537; chebi:78483), C30H55N3O9PS*2, charge -1, SMILES [*]N[C@@H](COP(=O)([O-])OCC(C)(C)[C@@H](O)C(=O)NCCC(=O)NCCSC(=O)CCCCCCCCCCCCCCC)C([*])=O
- NAD(+) (MNXM8; chebi:57540), C21H26N7O14P2, charge -1, SMILES NC(=O)C1=CC=C[N+]([C@@H]2O[C@H](COP(=O)([O-])OP(=O)([O-])OC[C@H]3O[C@@H](N4C=NC5=C4N=CN=C5N)[C@H](O)[C@@H]3O)[C@@H](O)[C@H]2O)=C1

The same reaction in each source database:
- ModelSEED rxn13838 (Hexadecanoyl-[acyl-carrier protein]:malonyl-CoA  C-acyltransferase; HDMAT7): NAD + Palmitoyl-ACP = NADH + H+ + Hexadecenoyl-ACP
